Reaction: Cl- + S-Adenosyl-L-methionine <-> S-Adenosyl-L-homocysteine + Methyl chloride (SABIO-RK)

Arabidopsis thaliana: methyl halide transferase (EC 2.1.1.165), HOL2 (O80562). Source: Arabidopsis HARMLESS TO OZONE LAYER protein methylates a glucosinolate breakdown product and functions in resistance to Pseudomonas syringae pv. maculicola (PMID 19419967).
  - S-Adenosyl-L-methionine + Cl- => S-Adenosyl-L-homocysteine + Methyl chloride; recombinant; 25 °C; Vmax 0.0002 ± 1.2e-05 mol s^-1 g^-1, kcat/Km(Cl-) 1.5e+08 M^-1 s^-1, kcat 5.4e+06 ± 3.2e+05 s^-1, concentration(Cl-) 0.02 to 0.31 M, concentration(S-Adenosyl-L-methionine) 0.0005 M, Km(Cl-) 0.036 ± 7.9e-05 M, concentration(unknown compound) 0.021 mg/ml
Arabidopsis thaliana: methyl halide transferase (EC 2.1.1.165), HOL1 (Q0WP12). Source: Arabidopsis HARMLESS TO OZONE LAYER protein methylates a glucosinolate breakdown product and functions in resistance to Pseudomonas syringae pv. maculicola (PMID 19419967).
  - S-Adenosyl-L-methionine + Cl- => Methyl chloride + S-Adenosyl-L-homocysteine; recombinant; 25 °C; kcat/Km(Cl-) 7.9e+06 M^-1 s^-1, Km(Cl-) 0.28 ± 0.13 M, concentration(Cl-) 0.078 to 1.3 M, concentration(unknown compound) 0.021 mg/ml, Vmax 8.2e-05 ± 7.6e-06 mol s^-1 g^-1, kcat 2.2e+06 ± 2e+05 s^-1, concentration(S-Adenosyl-L-methionine) 0.0005 M